Organism: Homo sapiens
General function: Involved in calcium ion binding
Specific function: Regulatory subunit of calcineurin, a calcium-dependent, calmodulin stimulated protein phosphatase. Confers calcium sensitivity
Domains: efhand (PF00036)

Associated metabolites
Calcium

Gene Ontology
Function: ion binding; cation binding; metal ion binding; binding; calcium ion binding

References
PMID 14702039, PMID 15489334

Protein: Calcineurin subunit B type 2 (gene PPP3R2, UniProt Q96LZ3, HMDBP07551, locus 9q31.1); also called CBLP, CNBII, Calcineurin B-like protein, Calcineurin BII, Protein phosphatase 2B regulatory subunit 2, Protein phosphatase 3 regulatory subunit B beta isoform